Pathway figure: Enhanced PIP3                signaling in POMC neurons causes KATP                channel activation and leads to diet-sensitive obesity
Paper: Enhanced PIP3                signaling in POMC neurons causes KATP                channel activation and leads to diet-sensitive obesity             . Leona Plum, et al. J Clin Invest. 2006 Jul 3;116(7):1886-1901. PMC1481658, Figure 11
Text mining of the figure suggests these Homo sapiens genes: PTEN, STAT3, POMC

Caption: Insulin hyperpolarizes POMC neurons via robust (solid line) activation of PI3K (p85, regulatory subunit; p110, catalytic subunit) and generation of PIP3. PIP3 activates KATP channels, resulting in hyperpolarization and a decreased neuronal firing rate. By contrast, leptin depolarizes POMC neurons, probably by opening nonspecific cation channels (). Activation of the leptin receptor produces relatively weak (dashed line) stimulation of PI3K via IRS proteins but strong Stat3 phosphorylation via activation of Jak2, thereby leading to increased expression of POMC. KATP channel activity is also regulated by metabolically generated ATP and adenosine diphosphate (ADP) (). This has been proposed to play a role in sensing ambient glucose concentrations (), thereby regulating neuroendocrine sensitivity to glucose and metabolic efficiency (). Other hormonal receptors that activate the PI3K pathway are shown by an ×. GP, glucose-6-phosphate; GK, glucokinase; PIP2, phosphatidylinositol4,5-biphosphate.
